# Thyroid Hypoplasia
Organism: Homo sapiens
Source: DisGeNet, disease

Members (3):
- PAX8, SLC26A4, TSHR